Complex: ubiquitin ligase ERAD-L complex
Organism: Saccharomyces cerevisiae S288C
Source: CYC2008 curated catalogue

Subunits:
DER1
HRD1
HRD3
USA1
YOS9

Method: Affinity Capture-MS
References: PMID 16873066